source (SBML model, repository sybila/biodivine-boolean-models)


Species
- TF_space_FOXO3_complex_nucleus: symbol csa1503; levels 0-1; refseq NM_001455; Ensembl ENSG00000118689; UniProt O43524 FOXO3; GeneID 2309; hgnc FOXO3; hgnc 3821
- AMPK_complex_neuron: symbol csa1838; levels 0-1; fixed; GO:0031588
- TF_space_FOXO3_complex_nucleus: symbol csa1501; levels 0-1; refseq NM_001455; Ensembl ENSG00000118689; UniProt O43524 FOXO3; GeneID 2309; hgnc FOXO3; hgnc 3821
- TF_space_AP-1_complex: symbol csa1479; levels 0-1; GeneID 3725; hgnc 6204; UniProt P05412 JUN; hgnc JUN; Ensembl ENSG00000177606; refseq NM_002228
- AMPK_complex_nucleus: symbol csa1500; levels 0-1; fixed; GO:0031588
- TF_space_FOXO3_complex_nucleus: symbol csa1502; levels 0-1; UniProt Q9UBK2 PPARGC1A; GeneID 10891; hgnc 9237; hgnc PPARGC1A; Ensembl ENSG00000109819; refseq NM_013261; refseq NM_001455; Ensembl ENSG00000118689
- TF_space_CHOP:FOXO_complex: symbol csa1476; levels 0-1; hgnc DDIT3; GeneID 1649; UniProt P35638 DDIT3; hgnc 2726; refseq NM_004083; Ensembl ENSG00000175197; UniProt P0DPQ6 DDIT3; refseq NM_001455
- FOXO3_nucleus: symbol sa9303; levels 0-1; refseq NM_001455; Ensembl ENSG00000118689; UniProt O43524 FOXO3; GeneID 2309; hgnc FOXO3; hgnc 3821
- BBC3_rna: symbol sa9549; levels 0-1; UniProt Q9BXH1 BBC3; GeneID 27113; hgnc 17868; Ensembl ENSG00000105327; hgnc BBC3; refseq NM_014417; UniProt Q96PG8 BBC3
- MAP3K5: symbol sa9590; levels 0-1; UniProt Q99683 MAP3K5; GeneID 4217; hgnc 6857; refseq NM_005923; hgnc MAP3K5; Ensembl ENSG00000197442
- BNIP3L_rna: symbol sa9834; levels 0-1; hgnc 1085; hgnc BNIP3L; GeneID 665; refseq NM_004331; UniProt O60238 BNIP3L; Ensembl ENSG00000104765
- 14-3-3_neuron: symbol sa9493; levels 0-1; InterPro IPR000308
- GPX1_rna: symbol sa9506; levels 0-1; GeneID 2876; hgnc 4553; Ensembl ENSG00000233276; UniProt P07203 GPX1; hgnc GPX1; refseq NM_000581
- SIRT3: symbol sa9305; levels 0-1; GeneID 23410; hgnc SIRT3; UniProt Q9NTG7 SIRT3; hgnc 14931; refseq NM_001017524; Ensembl ENSG00000142082
- RICTOR_rna: symbol sa9535; levels 0-1; hgnc RICTOR; GeneID 253260; hgnc 28611; UniProt Q6R327 RICTOR; Ensembl ENSG00000164327; refseq NM_152756
- BNIP3_rna: symbol sa9513; levels 0-1; hgnc BNIP3; GeneID 664; Ensembl ENSG00000176171; refseq NM_004052; UniProt Q12983 BNIP3; hgnc 1084
- generic_space_protein_mitochondrial_space_matrix: symbol sa9314; levels 0-1; CHEBI:36080
- HTRA2: symbol sa9439; levels 0-1; fixed; hgnc HTRA2; refseq NM_013247; hgnc 14348; UniProt O43464 HTRA2; GeneID 27429; Ensembl ENSG00000115317
- CEBPB_rna: symbol sa9330; levels 0-1; Ensembl ENSG00000172216; hgnc CEBPB; GeneID 1051; UniProt P17676 CEBPB; hgnc 1834; refseq NM_005194
- PINK1_rna: symbol sa9504; levels 0-1; GeneID 65018; UniProt Q9BXM7 PINK1; hgnc PINK1; Ensembl ENSG00000158828; refseq NM_032409; hgnc 14581
- FOXO3_acetylated_phosphorylated_phosphorylated: symbol sa9481; levels 0-1; refseq NM_001455; Ensembl ENSG00000118689; UniProt O43524 FOXO3; GeneID 2309; hgnc FOXO3; hgnc 3821
- CLPP: symbol sa9323; levels 0-1; fixed; UniProt Q16740 CLPP; hgnc CLPP; refseq NM_006012; Ensembl ENSG00000125656; GeneID 8192; hgnc 2084
- SOD2_rna: symbol sa9505; levels 0-1; Ensembl ENSG00000112096; hgnc 11180; GeneID 6648; UniProt P04179 SOD2; refseq NM_000636; hgnc SOD2
- mtUPR_phenotype: symbol sa9555; levels 0-1; fixed; GO:0034514
- mt_space_UPR_phenotype: symbol sa10263; levels 0-1; GO:0034514
- MFN2_rna: symbol sa9532; levels 0-1; refseq NM_014874; hgnc MFN2; Ensembl ENSG00000116688; UniProt O95140 MFN2; GeneID 9927; hgnc 16877
- MAPK9_phosphorylated: symbol sa9560; levels 0-1; hgnc MAPK9; Ensembl ENSG00000050748; UniProt P45984 MAPK9; hgnc 6886; GeneID 5601; refseq NM_001135044
- mitochondrial_space_biogenesis_phenotype: symbol sa9485; levels 0-1; GO:0007005
- PINK1: symbol sa9487; levels 0-1; fixed; GeneID 65018; UniProt Q9BXM7 PINK1; hgnc PINK1; Ensembl ENSG00000158828; refseq NM_032409; hgnc 14581
- FOXO3_neuron: symbol sa9527; levels 0-1; refseq NM_001455; Ensembl ENSG00000118689; UniProt O43524 FOXO3; GeneID 2309; hgnc FOXO3; hgnc 3821
- ATG12_rna: symbol sa9514; levels 0-1; UniProt O94817 ATG12; hgnc 588; GeneID 9140; hgnc ATG12; refseq NM_004707; Ensembl ENSG00000145782
- SNCA: symbol sa9520; levels 0-1; fixed; hgnc 11138; Ensembl ENSG00000145335; hgnc SNCA; refseq NM_000345; UniProt P37840 SNCA; GeneID 6622
- BCL2L11_rna: symbol sa9307; levels 0-1; refseq NM_001204106; hgnc 994; hgnc BCL2L11; GeneID 10018; Ensembl ENSG00000153094; UniProt O43521 BCL2L11
- SIRT2: symbol sa9499; levels 0-1; fixed; hgnc 10886; Ensembl ENSG00000068903; UniProt Q8IXJ6 SIRT2; hgnc SIRT2; refseq NM_001193286; GeneID 22933
- apoptosis_phenotype: symbol sa9543; levels 0-1; GO:0006915
- MAPK14_phosphorylated: symbol sa9587; levels 0-1; Ensembl ENSG00000112062; hgnc 6876; UniProt Q16539 MAPK14; hgnc MAPK14; GeneID 1432; refseq NM_001315
- response_space_to_space_oxidative_space_stress_phenotype: symbol sa9501; levels 0-1; GO:0034599
- ROS_simple_molecule_neuron: symbol sa9589; levels 0-1; fixed; CHEBI:26523
- DDIT3: symbol sa11640; levels 0-1; fixed; hgnc DDIT3; GeneID 1649; UniProt P35638 DDIT3; hgnc 2726; refseq NM_004083; Ensembl ENSG00000175197; UniProt P0DPQ6 DDIT3
- LONP1: symbol sa9329; levels 0-1; fixed; UniProt P36776 LONP1; hgnc 9479; hgnc LONP1; GeneID 9361; refseq NM_004793; Ensembl ENSG00000196365
- HSPD1: symbol sa9327; levels 0-1; fixed; refseq NM_002156; GeneID 3329; UniProt P10809 HSPD1; hgnc HSPD1; hgnc 5261; Ensembl ENSG00000144381
- GABARAPL1_rna: symbol sa9511; levels 0-1; UniProt Q9H0R8 GABARAPL1; hgnc 4068; Ensembl ENSG00000139112; refseq NM_031412; refseq NM_001363598; hgnc GABARAPL1; GeneID 23710
- PPARGC1A_rna: symbol sa9537; levels 0-1; UniProt Q9UBK2 PPARGC1A; GeneID 10891; hgnc 9237; hgnc PPARGC1A; Ensembl ENSG00000109819; refseq NM_013261
- MUL1_rna: symbol sa9515; levels 0-1; hgnc MUL1; refseq NM_024544; UniProt Q969V5 MUL1; hgnc 25762; Ensembl ENSG00000090432; GeneID 79594
- MAPK8: symbol sa9488; levels 0-1; fixed; refseq NM_001278547; Ensembl ENSG00000107643; hgnc MAPK8; UniProt P45983 MAPK8; hgnc 6881; GeneID 5599
- MAPK9_nucleus: symbol sa9335; levels 0-1; hgnc MAPK9; Ensembl ENSG00000050748; UniProt P45984 MAPK9; hgnc 6886; GeneID 5601; refseq NM_001135044
- MAP1LC3A_rna: symbol sa9512; levels 0-1; refseq NM_181509; GeneID 84557; hgnc MAP1LC3A; Ensembl ENSG00000101460; hgnc 6838; UniProt Q9H492 MAP1LC3A
- autophagy_phenotype: symbol sa9497; levels 0-1; GO:0006914
- TFAM_rna: symbol sa9508; levels 0-1; refseq NM_003201; hgnc 11741; hgnc TFAM; UniProt Q00059 TFAM; Ensembl ENSG00000108064; GeneID 7019
- AKT1_phosphorylated: symbol sa11457; levels 0-1; fixed; GeneID 207; hgnc 391; hgnc AKT1; refseq NM_005163; UniProt P31749 AKT1; Ensembl ENSG00000142208
- PPARGC1A_phosphorylated: symbol sa9494; levels 0-1; fixed; UniProt Q9UBK2 PPARGC1A; GeneID 10891; hgnc 9237; hgnc PPARGC1A; Ensembl ENSG00000109819; refseq NM_013261
- FIS1_rna: symbol sa9533; levels 0-1; hgnc 21689; hgnc FIS1; refseq NM_016068; GeneID 51024; Ensembl ENSG00000214253; UniProt Q9Y3D6 FIS1
- BECN1_rna: symbol sa9510; levels 0-1; Ensembl ENSG00000126581; hgnc 1034; GeneID 8678; UniProt Q14457 BECN1; hgnc BECN1; refseq NM_003766
- SIRT1: symbol sa9484; levels 0-1; hgnc 14929; GeneID 23411; Ensembl ENSG00000096717; UniProt Q96EB6 SIRT1; refseq NM_012238; hgnc SIRT1
- DNM1L_rna: symbol sa9534; levels 0-1; hgnc 2973; hgnc DNM1L; Ensembl ENSG00000087470; UniProt O00429 DNM1L; refseq NM_012062; GeneID 10059
- SESN3_rna: symbol sa9536; levels 0-1; hgnc 23060; UniProt P58005 SESN3; Ensembl ENSG00000149212; hgnc SESN3; GeneID 143686; refseq NM_144665
- EIF4EBP1_rna: symbol sa9503; levels 0-1; hgnc 3288; UniProt Q13541 EIF4EBP1; GeneID 1978; hgnc EIF4EBP1; refseq NM_004095; Ensembl ENSG00000187840
- HSPE1: symbol sa9328; levels 0-1; fixed; refseq NM_002157; Ensembl ENSG00000115541; UniProt P61604 HSPE1; hgnc 5269; hgnc HSPE1; GeneID 3336
- FOXO3_mitochondrial_space_matrix: symbol sa9302; levels 0-1; refseq NM_001455; Ensembl ENSG00000118689; UniProt O43524 FOXO3; GeneID 2309; hgnc FOXO3; hgnc 3821
- Fission/Fusion_phenotype: symbol sa9554; levels 0-1; GO:0008053; GO:0000266
- translation_phenotype: symbol sa9495; levels 0-1; GO:0006412
- MAPK9_mitochondrial_space_matrix: symbol sa9336; levels 0-1; hgnc MAPK9; Ensembl ENSG00000050748; UniProt P45984 MAPK9; hgnc 6886; GeneID 5601; refseq NM_001135044
- FASLG_rna: symbol sa9552; levels 0-1; hgnc FASLG; GeneID 356; refseq NM_000639; Ensembl ENSG00000117560; UniProt P48023 FASLG; hgnc 11936
- ROS_simple_molecule_mitochondrial_space_matrix: symbol sa9833; levels 0-1; fixed; CHEBI:26523
- DDIT3_rna: symbol sa9331; levels 0-1; hgnc DDIT3; GeneID 1649; UniProt P35638 DDIT3; hgnc 2726; refseq NM_004083; Ensembl ENSG00000175197; UniProt P0DPQ6 DDIT3
- JUN: symbol sa9334; levels 0-1; fixed; GeneID 3725; hgnc 6204; UniProt P05412 JUN; hgnc JUN; Ensembl ENSG00000177606; refseq NM_002228
- FOXO3_acetylated_phosphorylated_phosphorylated_phosphorylated: symbol sa9490; levels 0-1; refseq NM_001455; Ensembl ENSG00000118689; UniProt O43524 FOXO3; GeneID 2309; hgnc FOXO3; hgnc 3821
- generic_space_protein_mitochondrial_space_matrix: symbol sa9315; levels 0-1; CHEBI:36080
- TXNIP_rna: symbol sa9551; levels 0-1; hgnc 16952; GeneID 10628; Ensembl ENSG00000265972; UniProt Q9H3M7 TXNIP; refseq NM_006472; hgnc TXNIP
- CAT_rna: symbol sa9507; levels 0-1; refseq NM_001752; GeneID 847; Ensembl ENSG00000121691; hgnc CAT; hgnc 1516; UniProt P04040 CAT

Logical rules
- TF_space_FOXO3_complex_nucleus (csa1503): level 1 if (csa1500 = 1 or sa9560 = 1) and csa1501 = 1; otherwise 0
   inputs: TF_space_FOXO3_complex_nucleus (csa1501) (activates), AMPK_complex_nucleus (activates), MAPK9_phosphorylated (activates)
   PMID 23056511, PMID 22539004, PMID 18391970, PMID 18287535
- TF_space_FOXO3_complex_nucleus (csa1501): level 1 if (sa9499 = 1 or sa9484 = 1) and sa9490 = 1 or sa9527 = 1; otherwise 0
   inputs: FOXO3_acetylated_phosphorylated_phosphorylated_phosphorylated (activates), SIRT2 (activates), SIRT1 (activates), FOXO3_neuron (activates)
   PMID 22378780, PMID 22610403, PMID 24864265, PMID 17521387, PMID 25157229, PMID 18287535
- TF_space_AP-1_complex: level 1 if sa9334 = 1 and sa9335 = 1; otherwise 0
   inputs: JUN (activates), MAPK9_nucleus (activates)
   PMID 22539924, PMID 24353213, PMID 22445420
- TF_space_FOXO3_complex_nucleus (csa1502): level 1 if csa1501 = 1 and sa9494 = 1; otherwise 0
   inputs: TF_space_FOXO3_complex_nucleus (csa1501) (activates), PPARGC1A_phosphorylated (activates)
   PMID 22610403, PMID 23461683, PMID 18391970, PMID 19324885
- TF_space_CHOP:FOXO_complex: level 1 if sa9303 = 1 and sa11640 = 1; otherwise 0
   inputs: FOXO3_nucleus (activates), DDIT3 (activates)
   PMID 22761832
- FOXO3_nucleus: level 1 if sa9302 = 1 or sa9305 = 1; otherwise 0
   inputs: FOXO3_mitochondrial_space_matrix (activates), SIRT3 (activates)
   PMID 23665396, PMID 18781224, PMID 24324009, PMID 23665396, PMID 20661474, PMID 24324009
- BBC3_rna: level 1 if csa1503 = 1 or csa1476 = 1; otherwise 0
   inputs: TF_space_FOXO3_complex_nucleus (csa1503) (activates), TF_space_CHOP:FOXO_complex (activates)
   PMID 23056511, PMID 17521387, PMID 25157229, PMID 20842175, PMID 22761832
- MAP3K5: level 1 if sa9589 = 1; otherwise 0
   inputs: ROS_simple_molecule_neuron (activates)
   PMID 18287535
- BNIP3L_rna: level 1 if csa1502 = 1; otherwise 0
   inputs: TF_space_FOXO3_complex_nucleus (csa1502) (activates)
   PMID 27621362, PMID 23665396
- 14-3-3_neuron: level 1 if sa9493 = 1 and sa9488 = 1; otherwise 0
   inputs: 14-3-3_neuron (activates), MAPK8 (activates)
   PMID 23283301, PMID 16009721, PMID 21708191, PMID 26968346
- GPX1_rna: level 1 if csa1502 = 1; otherwise 0
   inputs: TF_space_FOXO3_complex_nucleus (csa1502) (activates)
   PMID 19324885
- SIRT3: level 1 if (sa9315 = 1 or sa9833 = 1) and sa9305 = 1; otherwise 0
   inputs: SIRT3 (activates), generic_space_protein_mitochondrial_space_matrix (sa9315) (activates), ROS_simple_molecule_mitochondrial_space_matrix (activates)
   PMID 24324009
- RICTOR_rna: level 1 if csa1501 = 1; otherwise 0
   inputs: TF_space_FOXO3_complex_nucleus (csa1501) (activates)
   PMID 23802099, PMID 20412774
- BNIP3_rna: level 1 if csa1502 = 1; otherwise 0
   inputs: TF_space_FOXO3_complex_nucleus (csa1502) (activates)
   PMID 27621362, PMID 23140636, PMID 23665154
- generic_space_protein_mitochondrial_space_matrix (sa9314): level 1 if (sa9328 = 1 or sa9327 = 1) and sa9315 = 1; otherwise 0
   inputs: generic_space_protein_mitochondrial_space_matrix (sa9315) (activates), HSPE1 (activates), HSPD1 (activates)
   PMID 22539924
- CEBPB_rna: level 1 if csa1479 = 1; otherwise 0
   inputs: TF_space_AP-1_complex (activates)
   PMID 22539924, PMID 24353213, PMID 22445420
- PINK1_rna: level 1 if csa1502 = 1; otherwise 0
   inputs: TF_space_FOXO3_complex_nucleus (csa1502) (activates)
   PMID 23665154, PMID 19276113
- FOXO3_acetylated_phosphorylated_phosphorylated: level 1 if sa9490 = 1 and sa9493 = 1; otherwise 0
   inputs: FOXO3_acetylated_phosphorylated_phosphorylated_phosphorylated (activates), 14-3-3_neuron (activates)
   PMID 10102273, PMID 19627592, PMID 21708191, PMID 26968346
- SOD2_rna: level 1 if csa1502 = 1; otherwise 0
   inputs: TF_space_FOXO3_complex_nucleus (csa1502) (activates)
   PMID 22378780, PMID 22610403, PMID 19324885
- mt_space_UPR_phenotype: level 1 if (sa9323 = 1 or sa9329 = 1) and sa9315 = 1; otherwise 0
   inputs: generic_space_protein_mitochondrial_space_matrix (sa9315) (activates), CLPP (activates), LONP1 (activates)
   PMID 22539924, PMID 21628427
- MFN2_rna: level 1 if csa1502 = 1; otherwise 0
   inputs: TF_space_FOXO3_complex_nucleus (csa1502) (activates)
   PMID 23665396
- MAPK9_phosphorylated: level 1 if sa9590 = 1 or sa9555 = 1; otherwise 0
   inputs: MAP3K5 (activates), mtUPR_phenotype (activates)
   PMID 18287535
- mitochondrial_space_biogenesis_phenotype: level 1 if sa9508 = 1 or sa9537 = 1; otherwise 0
   inputs: TFAM_rna (activates), PPARGC1A_rna (activates)
   PMID 23665396, PMID 19324885
- FOXO3_neuron: level 1 if csa1838 = 1; otherwise 0
   inputs: AMPK_complex_neuron (activates)
   PMID 17711846
- ATG12_rna: level 1 if csa1502 = 1; otherwise 0
   inputs: TF_space_FOXO3_complex_nucleus (csa1502) (activates)
   PMID 23140636, PMID 23665154
- BCL2L11_rna: level 1 if csa1476 = 1 or csa1503 = 1; otherwise 0
   inputs: TF_space_CHOP:FOXO_complex (activates), TF_space_FOXO3_complex_nucleus (csa1503) (activates)
   PMID 22761832, PMID 12913110, PMID 18287535, PMID 17521387, PMID 25157229, PMID 20842175
- apoptosis_phenotype: level 1 if sa9552 = 1 or sa9549 = 1 or sa9551 = 1 or sa9307 = 1 or sa9307 = 1 or sa9549 = 1; otherwise 0
   inputs: FASLG_rna (activates), BBC3_rna (activates), TXNIP_rna (activates), BCL2L11_rna (activates)
   PMID 19690465, PMID 20842175, PMID 23056511, PMID 17521387, PMID 25157229, PMID 20842175
- MAPK14_phosphorylated: level 1 if sa9590 = 1; otherwise 0
   inputs: MAP3K5 (activates)
   PMID 18287535
- response_space_to_space_oxidative_space_stress_phenotype: level 1 if sa9505 = 1 or sa9507 = 1 or sa9506 = 1; otherwise 0
   inputs: SOD2_rna (activates), CAT_rna (activates), GPX1_rna (activates)
   PMID 22378780, PMID 22610403, PMID 19324885, PMID 19324885, PMID 19324885
- GABARAPL1_rna: level 1 if csa1502 = 1; otherwise 0
   inputs: TF_space_FOXO3_complex_nucleus (csa1502) (activates)
   PMID 27621362, PMID 23665154
- PPARGC1A_rna: level 1 if csa1501 = 1 or sa9520 = 0 or csa1502 = 1; otherwise 0
   inputs: TF_space_FOXO3_complex_nucleus (csa1501) (activates), SNCA (inhibits), TF_space_FOXO3_complex_nucleus (csa1502) (activates)
   PMID 19324885, PMID 22705949, PMID 23665396, PMID 19324885
- MUL1_rna: level 1 if csa1502 = 1; otherwise 0
   inputs: TF_space_FOXO3_complex_nucleus (csa1502) (activates)
   PMID 23140636, PMID 23665154
- MAPK9_nucleus: level 1 if sa9336 = 1; otherwise 0
   inputs: MAPK9_mitochondrial_space_matrix (activates)
   PMID 22539924, PMID 24353213, PMID 22445420
- MAP1LC3A_rna: level 1 if csa1502 = 1; otherwise 0
   inputs: TF_space_FOXO3_complex_nucleus (csa1502) (activates)
   PMID 23140636, PMID 23665154
- autophagy_phenotype: level 1 if sa9512 = 1 or sa9513 = 1 or sa9834 = 1 or sa9514 = 1 or sa9510 = 1 or sa9515 = 1 or sa9511 = 1; otherwise 0
   inputs: MAP1LC3A_rna (activates), BNIP3_rna (activates), BNIP3L_rna (activates), ATG12_rna (activates), BECN1_rna (activates), MUL1_rna (activates), GABARAPL1_rna (activates)
   PMID 23140636, PMID 23665154, PMID 23140636, PMID 23665154, PMID 23665396, PMID 23140636
- TFAM_rna: level 1 if csa1502 = 1; otherwise 0
   inputs: TF_space_FOXO3_complex_nucleus (csa1502) (activates)
   PMID 23665396
- FIS1_rna: level 1 if csa1502 = 1; otherwise 0
   inputs: TF_space_FOXO3_complex_nucleus (csa1502) (activates)
   PMID 23665396
- BECN1_rna: level 1 if csa1502 = 1; otherwise 0
   inputs: TF_space_FOXO3_complex_nucleus (csa1502) (activates)
   PMID 23140636, PMID 23665154
- SIRT1: level 1 if sa9487 = 1; otherwise 0
   inputs: PINK1 (activates)
   PMID 22610403
- DNM1L_rna: level 1 if csa1502 = 1; otherwise 0
   inputs: TF_space_FOXO3_complex_nucleus (csa1502) (activates)
   PMID 23665396
- SESN3_rna: level 1 if csa1501 = 1; otherwise 0
   inputs: TF_space_FOXO3_complex_nucleus (csa1501) (activates)
   PMID 23802099, PMID 20412774
- EIF4EBP1_rna: level 1 if csa1502 = 1; otherwise 0
   inputs: TF_space_FOXO3_complex_nucleus (csa1502) (activates)
   PMID 22378780, PMID 22610403
- FOXO3_mitochondrial_space_matrix: level 1 if sa9305 = 1; otherwise 0
   inputs: SIRT3 (activates)
   PMID 23665396, PMID 18781224, PMID 24324009
- Fission/Fusion_phenotype: level 1 if sa9532 = 1 or sa9533 = 1 or sa9534 = 1; otherwise 0
   inputs: MFN2_rna (activates), FIS1_rna (activates), DNM1L_rna (activates)
   PMID 23665396, PMID 23665396, PMID 23665396
- translation_phenotype: level 1 if sa9503 = 0; otherwise 0
   inputs: EIF4EBP1_rna (inhibits)
   PMID 22378780, PMID 22610403
- MAPK9_mitochondrial_space_matrix: level 1 if sa10263 = 1; otherwise 0
   inputs: mt_space_UPR_phenotype (activates)
   PMID 22539924, PMID 22976834, PMID 17848986, PMID 19023330
- FASLG_rna: level 1 if csa1503 = 1; otherwise 0
   inputs: TF_space_FOXO3_complex_nucleus (csa1503) (activates)
   PMID 19690465, PMID 20842175
- DDIT3_rna: level 1 if csa1479 = 1; otherwise 0
   inputs: TF_space_AP-1_complex (activates)
   PMID 22539924, PMID 17848986, PMID 24353213, PMID 22445420
- FOXO3_acetylated_phosphorylated_phosphorylated_phosphorylated: level 1 if csa1501 = 1 and sa11457 = 1; otherwise 0
   inputs: TF_space_FOXO3_complex_nucleus (csa1501) (activates), AKT1_phosphorylated (activates)
   PMID 23151077, PMID 22539004, PMID 10102273, PMID 23802099, PMID 19118169, PMID 20548331
- generic_space_protein_mitochondrial_space_matrix (sa9315): level 1 if sa9439 = 0; otherwise 0
   inputs: HTRA2 (inhibits)
   PMID 22976834, PMID 19023330
- TXNIP_rna: level 1 if csa1503 = 1; otherwise 0
   inputs: TF_space_FOXO3_complex_nucleus (csa1503) (activates)
   PMID 19690465, PMID 20842175
- CAT_rna: level 1 if csa1502 = 1; otherwise 0
   inputs: TF_space_FOXO3_complex_nucleus (csa1502) (activates)
   PMID 19324885